chitinase (GH18, Class II) (EC 3.2.1.14): catalytic mechanism

Chitinase binds to chitin and randomly cleaves glycosidic linkages in chitin and chitodextrins in a non-processive mode, generating chitooligosaccharides and free ends on which exo-chitinases and exo-chitodextrinases can act. Chitin is a bio-polymer composed of 1,4-beta linked N-acetylglucosamine units, a major component of fungal cell walls and insect exoskeletons. The bacterial chitinase enzyme is an 18-family member, and is used by bacteria to catalyse the degradation of chitin to form products which are then used as a source of energy.
Reference protein: Chitinase A, chiA (P07254) of Serratia marcescens
Reaction: N-acetyl-beta-D-glucosaminyl-(1->4)-N-acetyl-beta-D-glucosamine (CHEBI:50670) + water (CHEBI:15377) => N-acetyl-D-glucosamine (CHEBI:506227) + N-acetyl-D-glucosamine (CHEBI:506227)

Catalytic residues:
- Tyr390 (Tyr390 in PDB 1ctn chain A, CATH 3.20.20.80): electrostatic destabiliser
- Asp313 (Asp313 in PDB 1ctn chain A, CATH 3.20.20.80): steric role
- Asp311 (Asp311 in PDB 1ctn chain A, CATH 3.20.20.80): electrostatic stabiliser
- Glu315 (Glu315 in PDB 1ctn chain A, CATH 3.20.20.80): proton shuttle (general acid/base)

Mechanism proposal 1 (rating 3 of 3): Recent studies have shown the hydrolysis of 18-family chitinase to proceed through a substrate assisted mechanism with retention of configuration in the product. A putative oxocarbonium ion intermediate is stabilised by the anchimeric assistance of the sugar N-acetyl group after the donation of a proton from the catalytic carboxylate to the departing N acetylglucosamine unit. The anionic glutamate activates a hydrolytic water by abstracting a proton, forming a hydroxide which kicks out the N-acyl group in a SN2 mechanism and forms the C1-OH group of the product. The active site is then restored. Glu315 is protonated and poised to cleave the glycosidic linkage between −1 and +1 sugar residues. One water molecule is H-bonded to the phenol hydroxyl of Tyr390 and to the NH of the 2-N-acetyl group. The approach of acidic residue Asp313 toward Glu315 forces the acetamido group of the -1 sugar to rotate around its C2−N2 bond, thus displacing the water molecule into the vicinity of Glu315. A proton from the water molecule will be taken up by the gamma carboxylate of Glu315 and the remaining hydroxide ion will be taken up by the anomeric C1 atom of the -1 sugar residue. Once hydrolysis is completed, the monosaccharide departs from subsite -1, and the disaccharide remains bound at the enzyme subsites +1, +2.
Step 1. 
References: Chitinolytic Enzymes: Catalysis, Substrate Binding, and their Application (PMID:12369923); Expression and characterization of active site mutants of hevamine, a chitinase from the rubber treeHevea brasiliensis (PMID:11846790); High Resolution Structural Analyses of Mutant Chitinase A Complexes with Substrates Provide New Insight into the Mechanism of Catalysis†,‡ (PMID:11560481); doi:10.1021/ja972282h; Site-Directed Mutagenesis of Asp313, Glu315, and Asp391 Residues in Chitinase of Aeromonas Caviae (PMID:10794597); Investigation of Ionization Pattern of the Adjacent Acidic Residues in the DXDXE Motif of GH-18 Chitinases Using Theoretical pKa Calculations (PMID:28230366); De novo purification scheme and crystallization conditions yield high-resolution structures of chitinase A and its complex with the inhibitor allosamidin. (PMID:12554965); QM/MM Free-Energy Simulations of Reaction inSerratia marcescensChitinase B Reveal the Protonation State of Asp142 and the Critical Role of Tyr214 (PMID:24730355)
